# ATP + Lombricine <=> ADP + N-Phospholombricine
KEGG reaction R06976

## Equation
ATP + Lombricine <=> ADP + N-Phospholombricine

## Compounds
  ATP (C00002, C10H16N5O13P3)
  ADP (C00008, C10H15N5O10P2)
  Lombricine (C14177, C6H15N4O6P)
  N-Phospholombricine (C14178, C6H16N4O9P2)

## Substrate-product pairs
  ATP / ADP (RC00002)
  Lombricine / N-Phospholombricine (RC00203)

## Enzymes
  lombricine kinase (EC 2.7.3.5)

## Cross-references
  RHEA: 23295
